Organism: Homo sapiens

Ligands in cell-cell communication lists:
EPHB6 (Ephrin type-B receptor 6): listed by Baccin 2019 (via LIANA), CellPhoneDB (via LIANA), ConnectomeDB2025, OmniPath ligrecextra; most lists have ligand and receptor the other way round; inferred from the human pair; PMID 22568954, 10648835
EPHB1 (Ephrin type-B receptor 1): listed by Baccin 2019 (via LIANA), ConnectomeDB2025, HPMR (via LIANA); most lists have ligand and receptor the other way round; PMID 15777695, 22568954
EPHB2 (Ephrin type-B receptor 2): listed by Baccin 2019 (via LIANA), ConnectomeDB2025, OmniPath ligrecextra; most lists have ligand and receptor the other way round; inferred from the human pair; PMID 22568954, 11780069, 15951569, 15096211, 33961781
EPHB3 (Ephrin type-B receptor 3): listed by Baccin 2019 (via LIANA), ConnectomeDB2025, OmniPath ligrecextra; most lists have ligand and receptor the other way round; PMID 22568954, 38426726
EPHB4 (Ephrin type-B receptor 4): listed by Baccin 2019 (via LIANA), ConnectomeDB2025, HPMR (via LIANA); most lists have ligand and receptor the other way round; PMID 22568954, 24348920
EPHA4 (Ephrin type-A receptor 4): listed by Baccin 2019 (via LIANA), ConnectomeDB2025; most lists have ligand and receptor the other way round; inferred from the human pair; PMID 22568954
GRM1 (Metabotropic glutamate receptor 1): listed by Baccin 2019 (via LIANA), OmniPath ligrecextra; most lists have ligand and receptor the other way round; PMID 15745950
GRM5 (Metabotropic glutamate receptor 5): listed by Baccin 2019 (via LIANA), OmniPath ligrecextra; most lists have ligand and receptor the other way round; PMID 15745950
PECAM1 (Platelet endothelial cell adhesion molecule): listed by Baccin 2019 (via LIANA), OmniPath ligrecextra; most lists have ligand and receptor the other way round; PMID 16357318
EPHA3 (Ephrin type-A receptor 3): listed by Baccin 2019 (via LIANA); most lists have ligand and receptor the other way round
EPHA6 (Ephrin type-A receptor 6): listed by Baccin 2019 (via LIANA); most lists have ligand and receptor the other way round
EPO (Erythropoietin): listed by CellPhoneDB (via LIANA)
F8WCM8: listed by OmniPath ligrecextra
KDR (Vascular endothelial growth factor receptor 2): listed by Cellinker (via LIANA)

Receptor: EFNB2
Protein name: Ephrin-B2